Organism: Homo sapiens

## Subunits
G1/S-specific cyclin-D1 (CCND1, UniProt P24385). Regulatory component of the cyclin D1-CDK4 (DC) complex that phosphorylates and inhibits members of the retinoblastoma (RB) protein family including RB1 and regulates the cell-cycle during G(1)/S transition. Phosphorylation of RB1 allows dissociation of the transcription factor E2F from the RB/E2F complex and the subsequent transcription of E2F target genes which are responsible for the progression through the G(1) phase. Hypophosphorylates RB1 in early G(1) phase. Cyclin D-CDK4 complexes are major integrators of various mitogenenic and antimitogenic signals. Also substrate for SMAD3, phosphorylating SMAD3 in a cell-cycle-dependent manner and repressing its transcriptional activity. Component of the ternary complex, cyclin D1/CDK4/CDKN1B, required for nuclear translocation and activity of the cyclin D-CDK4 complex. Exhibits transcriptional corepressor activity with INSM1 on the NEUROD1 and INS promoters in a cell cycle-independent manner.
Cyclin-dependent kinase 2 (CDK2, UniProt P24941), EC 2.7.11.22. Serine/threonine-protein kinase involved in the control of the cell cycle; essential for meiosis, but dispensable for mitosis. Phosphorylates CTNNB1, USP37, p53/TP53, NPM1, CDK7, RB1, BRCA2, MYC, NPAT, EZH2. Triggers duplication of centrosomes and DNA. Acts at the G1-S transition to promote the E2F transcriptional program and the initiation of DNA synthesis, and modulates G2 progression; controls the timing of entry into mitosis/meiosis by controlling the subsequent activation of cyclin B/CDK1 by phosphorylation, and coordinates the activation of cyclin B/CDK1 at the centrosome and in the nucleus. Crucial role in orchestrating a fine balance between cellular proliferation, cell death, and DNA repair in human embryonic stem cells (hESCs). Activity of CDK2 is maximal during S phase and G2; activated by interaction with cyclin E during the early stages of DNA synthesis to permit G1-S transition, and subsequently activated by cyclin A2 (cyclin A1 in germ cells) during the late stages of DNA replication to drive the transition from S phase to mitosis, the G2 phase. EZH2 phosphorylation promotes H3K27me3 maintenance and epigenetic gene silencing. Phosphorylates CABLES1 (By similarity). Cyclin E/CDK2 prevents oxidative stress-mediated Ras-induced senescence by phosphorylating MYC. Involved in G1-S phase DNA damage checkpoint that prevents cells with damaged DNA from initiating mitosis; regulates homologous recombination-dependent repair by phosphorylating BRCA2, this phosphorylation is low in S phase when recombination is active, but increases as cells progress towards mitosis. In response to DNA damage, double-strand break repair by homologous recombination a reduction of CDK2-mediated BRCA2 phosphorylation. Phosphorylation of RB1 disturbs its interaction with E2F1. NPM1 phosphorylation by cyclin E/CDK2 promotes its dissociates from unduplicated centrosomes, thus initiating centrosome duplication. Cyclin E/CDK2-mediated phosphorylation of NPAT at G1-S transition and until prophase stimulates the NPAT-mediated activation of histone gene transcription during S phase. Required for vitamin D-mediated growth inhibition by being itself inactivated. Involved in the nitric oxide- (NO) mediated signaling in a nitrosylation/activation-dependent manner. USP37 is activated by phosphorylation and thus triggers G1-S transition. CTNNB1 phosphorylation regulates insulin internalization. Phosphorylates FOXP3 and negatively regulates its transcriptional activity and protein stability (By similarity). Phosphorylates CDK2AP2 (PubMed:12944431).
Cyclin-dependent kinase inhibitor 1 (CDKN1A, UniProt P38936). May be involved in p53/TP53 mediated inhibition of cellular proliferation in response to DNA damage. Binds to and inhibits cyclin-dependent kinase activity, preventing phosphorylation of critical cyclin-dependent kinase substrates and blocking cell cycle progression. Functions in the nuclear localization and assembly of cyclin D-CDK4 complex and promotes its kinase activity towards RB1. At higher stoichiometric ratios, inhibits the kinase activity of the cyclin D-CDK4 complex. Inhibits DNA synthesis by DNA polymerase delta by competing with POLD3 for PCNA binding (PubMed:11595739).
Proliferating cell nuclear antigen (PCNA, UniProt P12004)

Enzyme or complex: Cell cycle kinase complex CDK2